2-((7-nitrobenzo(c)(1,2,5)oxadiazol-4-yl)thio)pyridine 1-oxide
Homo sapiens, Comparative Toxicogenomics Database, MeSH C587540

Interactions in context:
- 2-((7-nitrobenzo(c)(1,2,5)oxadiazol-4-yl)thio)pyridine 1-oxide affects the reaction [tubeimoside II affects the reaction [TGFB1 protein affects the expression of CDH1 protein]] (PMID 33412154)
- 2-((7-nitrobenzo(c)(1,2,5)oxadiazol-4-yl)thio)pyridine 1-oxide affects the reaction [tubeimoside II affects the reaction [TGFB1 protein affects the expression of VIM protein]] (PMID 33412154)

Effects on cell and tissue processes:
- 2-((7-nitrobenzo(c)(1,2,5)oxadiazol-4-yl)thio)pyridine 1-oxide affects the reaction [tubeimoside II affects the reaction [TGFB1 protein affects cell-abiotic substrate adhesion]], in Retina, Cell Line, Tumor (PMID 33412154)
- 2-((7-nitrobenzo(c)(1,2,5)oxadiazol-4-yl)thio)pyridine 1-oxide inhibits the reaction [tubeimoside II inhibits the reaction [TGFB1 protein results in increased cell chemotaxis]], in Retina, Cell Line, Tumor (PMID 33412154)
- 2-((7-nitrobenzo(c)(1,2,5)oxadiazol-4-yl)thio)pyridine 1-oxide inhibits the reaction [tubeimoside II inhibits the reaction [TGFB1 protein results in increased cell migration]], in Retina, Cell Line, Tumor (PMID 33412154)
